Network diagram of two pivotal pathways for muscle development in KEGG enrichment analysis
KLF5 regulates chicken skeletal muscle atrophy via the canonical Wnt/β-catenin signaling pathway. Dong-Hao Zhang, et al. Exp Anim. 2020;69(4):430-440. PMC7677084, F9

Network diagram of two pivotal pathways for muscle development in KEGG enrichment analysis. Red circles represent pathway, aqua circles represent downregulated differentially expressed genes, and pink circles represent upregulated differentially expressed gene.

Possible Homo sapiens genes, matched automatically to the figure's text: MEF2C, RBX1, PRKCE, WNT10A, PLCB1, CCND2, PRKG2, NFATC1, NLK, NFATC3, WNT16, LEF1, PPP3CA, ATP1B4, MYLK2, RGS2, ADRA1B, BAMBI, DVL1, MMP7, MYLK
